FFAR1
Organism: Homo sapiens
Identifier: O14842
Protein name: Free fatty acid receptor 1

Regulation collected from pathway and interaction resources:
11005 acts on FFAR1 [Guide2Pharma; PMID 12496284, 12565875, 12629551]
445639 acts on FFAR1 [Guide2Pharma; PMID 12496284, 12565875, 12629551]
5280934 acts on FFAR1 [Guide2Pharma; PMID 12496284, 12565875, 12629551]
445580 acts on FFAR1 [Guide2Pharma; PMID 12496284, 12629551]
Small molecules without a cited paper, each acts on FFAR1: 23725625 [CancerDrugsDB]

Intercellular roles and location: cell surface, extracellular, plasma membrane, plasma membrane transmembrane, receptor, transmembrane